Automatic matches of the figure's words to Homo sapiens gene names (unchecked): AIR, COPD, IL6, TNF

Caption: Role of PI3K /Akt in COPD regulation. The activation of PI3K/Akt is involved in COPD formation and can exacerbate COPD progression through inflammatory and oxidative stress. Specifically, activated PI3K/Akt promotes the release of ROS, as well as promotes the secretion of multiple pro-inflammatory cytokines by alveolar macrophages, neutrophils, T-lymphocytes, and epithelial cells to participate in COPD pathogenesis. Moreover, small molecule inhibitors targeting the PI3K/Akt signaling pathway can treat COPD through inhibiting oxidative stress and inflammation.
Paper: Progression of the PI3K/Akt signaling pathway in chronic obstructive pulmonary disease. Yanhui Liu, et al. Front Pharmacol. 2023;14(5):1238782. PMC10548138, F2
Pathway figure: PI3K /Akt in COPD regulation
